Glycolytic pathway
The variable manifestations of disease in pyruvate kinase deficiency and their management. Hanny Al-Samkari, et al. Haematologica. 2020 Sep 1;105(9):2229-2239. PMC7556504, F4

The glycolytic pathway. Deficiency of pyruvate kinase results in diminished ATP production as well as buildup of pathway intermediates proximal to pyruvate kinase, most notably 2,3-diphosphoglycerate. Modified with permission from Grace and Glader. Glucose-6-P: glucose-6-phosphate; Fructose-6-P: fructose-6-phosphate; Fructose 1,6-DP: fructose 1,6-diphosphate; DHAP, dihydroxyacetone phosphate; G3P: glucose-3-phosphate; 1,3-DPG: 1,3-diphosphoglycerate; 2,3-DPG, 2,3- diphosphoglycerate; 3-PG: 3-phosphoglycerate; PEP: phosphoenolpyruvate. Blue: enzymes in glycolytic pathway that correlate with the more common glycolytic enzymopathies.

Possible Homo sapiens genes, matched automatically to the figure's text: ATP8A2, HK1, GCK, HK2, HK3, WDTC1, DECR1, HBA1, HBA2, HBB, HBD, HBE1, HBG1, HBG2, HBM, HBQ1, HBZ, PRKD1
